Relations of Homo sapiens Triiodothyronine, Reverse in Comparative Toxicogenomics Database, through Pathway Commons

Triiodothyronine, Reverse is used to produce 3,3'-diiodothyronine.